The biosynthetic pathway of plant phenolics: the intermediates and enzymes involved
Ultraviolet-B Radiation Impacts Light-Mediated  Turnover of the Photosystem II Reaction Center Heterodimer in Arabidopsis Mutants Altered in  Phenolic Metabolism. Isabelle S. Booij-James, et al. Plant Physiol. 2000 Nov;124(3):1275-1284. PMC59225, F1

The biosynthetic pathway of plant phenolics: the intermediates and enzymes involved. Also shown are the blocked reactions in the Arabidopsis mutants used in the present study. See also Table .

Text mining of the figure suggests these Homo sapiens genes: LYST, CGA, FSHB
